A lipid-related gene of Rattus norvegicus (LIPID MAPS Proteome Database).

Summary: catalyzes the synthesis of COX-2 substrate arachidonic acid (AA); may play a role in epileptogenesis [RGD, Feb 2006]
Similarity: Contains 1 C2 domain
KEGG pathways: alpha-Linolenic acid metabolism; Arachidonic acid metabolism; Ether lipid metabolism; Fc epsilon RI signaling pathway; Fc gamma R-mediated phagocytosis; Glutamatergic synapse; Glycerophospholipid metabolism; GnRH signaling pathway; Inflammatory mediator regulation of TRP channels; Linoleic acid metabolism; Long-term depression; MAPK signaling pathway; Metabolic pathways; Ovarian steroidogenesis; Oxytocin signaling pathway; Platelet activation; Ras signaling pathway; Serotonergic synapse; Vascular smooth muscle contraction; VEGF signaling pathway
Reactome pathways: Acyl chain remodeling of CL; Acyl chain remodelling of PC; Acyl chain remodelling of PE; Acyl chain remodelling of PG; Acyl chain remodelling of PI; Acyl chain remodelling of PS; ADP signalling through P2Y purinoceptor 1; Arachidonic acid metabolism; Ca-dependent events; Glycerophospholipid biosynthesis; G-protein mediated events; Hemostasis; Hydrolysis of LPC; Metabolism; Metabolism of lipids and lipoproteins; Opioid Signalling; Phospholipid metabolism; phospho-PLA2 pathway; Platelet activation, signaling and aggregation; Platelet homeostasis; Platelet sensitization by LDL; PLC beta mediated events; Signal amplification; Signaling by GPCR; Signal Transduction; Synthesis of PA
GO function: calcium-dependent phospholipase A2 activity (IEA); calcium-dependent phospholipid binding (IEA); calcium ion binding (IEA)
GO process: arachidonic acid secretion (IEA); cellular response to antibiotic (IEA); icosanoid biosynthetic process (IEA); phospholipid catabolic process (IEA); regulation of cell proliferation (IEA)
GO component: cytosol (IEA); endoplasmic reticulum (IEA); Golgi apparatus (IEA)
Domains: Acyl transferase/acyl hydrolase/lysophospholipase; C2 domain; Lysophospholipase, catalytic domain

Name of this entry: Pla2g4a, phospholipase A2, group IVA (cytosolic, calcium-dependent) (Rattus norvegicus).